Reaction catalysed:
- formyl-CoA + H2O = formate + CoA + H(+)
Rhea reactions: formyl-CoA + H2O = formate + CoA + H(+) (RHEA:19741)

This is EC 3.1.2.10, formyl-CoA hydrolase.
Class: Hydrolases (EC 3.-.-.-) > Acting on ester bonds (EC 3.1.-.-) > Thiolester hydrolases (EC 3.1.2.-)
